Candidate Homo sapiens genes, from OCR of the figure and alias matching: TLR4, MYD88, TNF

Caption: Effects of MEHTCMPs on intestinal flora. ⊥ represents inhibition and → represents promotion. Pharmacophore-derived herbal polysaccharides inhibited the activation of the TLR4/MyD88/NF-κB signaling pathway by increasing the number of intestinal probiotics and inhibiting the growth of harmful flora, in order to reduce the secretion of inflammatory factors in the intestinal tract. SCFAs are one of the important sources of energy in the body, and they can promote intestinal motility and regulate the intestinal pH value, etc. Pharmacophore-derived herbal polysaccharides inhibited the activation of the TLR4/MyD88/NF-κB signaling pathway by increasing the production of SCFAs, thus increasing the expression of ZO-1, occludin, and claudin-1 to repair the damaged intestinal barrier and maintain the physical barrier between cells to exert anti-inflammatory activity. In addition, the polysaccharides of medicinal herbs can increase the expression of miR-433-3p and indirectly inhibit the activation of MAPK, thus suppressing the release of inflammatory factors. By Figdraw2.0
Paper: Progress on the Anti-Inflammatory Activity and Structure–Efficacy Relationship of Polysaccharides from Medical and Edible Homologous Traditional Chinese Medicines. Yuanyuan Zhang, et al. Molecules. 2024 Aug;29(16). PMC11356930, F5
Pathway figure: MEHTCMPs on intestinal flora
